Pathway figure: Molecular components of the host contributing to the modulation of the immune response during human metapneumovirus (hMPV) infection
Paper: Host Components That Modulate the Disease Caused by hMPV. Nicolás M. S. Gálvez, et al. Viruses. 2021 Mar;13(3):519. PMC8004172, F2
Candidate Homo sapiens genes, from OCR of the figure and alias matching: TLR4, MYD88, TIRAP, IFITM3, TRAF6, LAG3, TAB1, TAB3, IRAK4, IRF7, TRAF3, TLR7, TANK, TLR3, TBK1, IRF3

Caption: Molecular components of the host contributing to the modulation of the immune response during human metapneumovirus (hMPV) infection. (A) Zooming into an airway epithelial cell (AEC), the different mechanisms responsible for modulating the antiviral response against hMPV can be found. The protease-activated receptor 1 (PAR-1) exacerbates the inflammatory response. The interferon-induced transmembrane (IFITM) proteins prevent the entry of the virus into the cell while also promoting the secretion of type I IFN. Additionally, Toll-like receptor (TLR) 4 promotes the secretion of proinflammatory cytokines. (B) Zooming into a cell from the innate immune response, such as a dendritic cell (DC), several pattern recognition receptors (PRRs) and modulatory molecules can be found. TLR7 and TLR3 are expressed inside these DCs (within the endosomes), and these receptors recognize ssRNA and dsRNA, respectively. TLR7 induces the secretion of type I IFN (IFN-α and IFN-β) and NF-κB, while TLR3 promotes the expression of IFN-β and NF-κB. Retinoic acid-inducible gene I (RIG-I) and melanoma differentiation-associated gene 5 (MDA5) can be found in the cytosol, which induce the secretion of IFN-α and IFN-β upon recognition of dsRNA. (C) Zooming into a cell from the adaptive immune response, such as a T lymphocyte, the different receptors and modulatory mechanisms associated with T cell activation can be found. An impaired T-lymphocyte activation has been described when these cells are cocultured with hMPV-infected DCs. The inhibitory receptors programmed death 1 (PD-1), LAG3, and 2B4 will induce an anergic state in these T lymphocytes. T-cell immunoglobulin and mucin-domain containing-3 (TIM3) impairs the activation of the T helper 1 (Th1) signaling pathway, a response that is especially suited to fighting viral infections.
